# (2S)-3-(1H-Indol-3-yl)-2-isocyanopropanoate
KEGG compound C21892
Also called: L-Tryptophan isonitrile

Properties
Formula: C12H10N2O2
Exact mass: 214.0742
Mol weight: 214.22

Reactions
(2S)-3-(1H-Indol-3-yl)-2-isocyanopropanoate + 2-Oxoglutarate + Oxygen <=> 3-[(Z)-2-Isocyanoethenyl]-1H-indole + Succinate + 2 CO2 + H2O (R12082, EC 1.14.20.11)
(2S)-3-(1H-Indol-3-yl)-2-isocyanopropanoate + 2-Oxoglutarate + Oxygen <=> 3-[(E)-2-Isocyanoethenyl]-1H-indole + Succinate + 2 CO2 + H2O (R12083, EC 1.14.20.12)
L-Tryptophan + D-Ribulose 5-phosphate <=> (2S)-3-(1H-Indol-3-yl)-2-isocyanopropanoate + Hydroxyacetone + Formaldehyde + Orthophosphate + H2O (R12151, EC 4.1.99.25)
